SGPL1: innate immunity interactions
Curated in InnateDB. Organism: Homo sapiens.

- Complex of 22 interactors (physical association). anti tag coimmunoprecipitation, epithelial cell, embryonic kidney cell line, PMID 21903422